tnpo1 (ZFIN:ZDB-GENE-080819-1)
Organism: Danio rerio
Type: Gene Ontology causal activity model

Annotated activities:
- tnpo1 acts causally upstream of or within somite development [mutant phenotype: PMID 28777795]
- tnpo1 acts causally upstream of or within smoothened signaling pathway [mutant phenotype: PMID 28777795]